A KEGG ortholog group

Functional classification:
  KEGG Orthology (KO) > Not Included in Pathway or Brite > Unclassified: metabolism > Enzymes with EC numbers
  Enzymes > 3. Hydrolases > 3.2  Glycosylases > 3.2.1  Glycosidases, i.e. enzymes that hydrolyse O- and S-glycosyl compounds > 3.2.1.221  this ortholog

This ortholog is MMP endo-(1,4)-3-O-methyl-alpha-D-mannosidase.
KEGG ortholog K27194
Symbol: mmpH
EC: 3.2.1.221

Cross-references:
  COG: COG3387

References:
  Maranha A et al. Self-recycling and partially conservative replication of mycobacterial methylmannose polysaccharides. Commun Biol 6:108 (2023) PMID:36707645
